A drug

Properties
* Formula: C38H72N2O12
* Exact mass: 748.5085
* Mol weight: 748.98

Efficacy
* Antibacterial, Protein biosynthesis inhibitor

Diseases
* Urethritis and cervicitis due to Chlamydia trachomatis

Targets
* 50S ribosomal subunit

Pathways of the targets
* Ribosome (ko03010)

Metabolism
* Transporter: ABCB1

Interactions
* Transporter inhibition: ABCB1

Class
* Antibacterial
* DG01551  Macrolide antibiotic
* DG01875  15-Membered ring macrolide antibiotic
* Transporter substrate
* DG01665  ABCB1 substrate
* Transporter inhibitor
* DG01622  ABCB1 inhibitor

Name of this drug: Azithromycin (INN)
KEGG drug D07486
Also called: Azasite (TN)

Classification
* Anatomical Therapeutic Chemical (ATC) classification > J ANTIINFECTIVES FOR SYSTEMIC USE > J01 ANTIBACTERIALS FOR SYSTEMIC USE > J01F MACROLIDES, LINCOSAMIDES AND STREPTOGRAMINS > J01FA Macrolides > J01FA10 Azithromycin
* Anatomical Therapeutic Chemical (ATC) classification > S SENSORY ORGANS > S01 OPHTHALMOLOGICALS > S01A ANTIINFECTIVES > S01AA Antibiotics > S01AA26 Azithromycin
* USP drug classification > Ophthalmic Agents > Ophthalmic Anti-Infectives > Antibacterials, Ophthalmic > Azithromycin
* Drug groups > Antibacterial > DG01551  Macrolide antibiotic > DG01875  15-Membered ring macrolide antibiotic > DG00606  Azithromycin
* Drug groups > Transporter substrate > DG01665  ABCB1 substrate > DG00606  Azithromycin
* Drug groups > Transporter inhibitor > DG01622  ABCB1 inhibitor > DG00606  Azithromycin
* Drug classes > Antibacterial > DG01551  Macrolide antibiotic
* Antimicrobials > Antibacterials > Protein biosynthesis inhibitor > Macrolide
* Drug metabolizing enzymes and transporters [br08309.html] > Drug transporters

Comment
* Same as: C06838
* ATC code: J01FA10 S01AA26
* Chemical structure group: DG00606
* Product (DG00606): D02134<JP/US> D06390<US>

Cross-references
* CAS: 83905-01-5
* PubChem: 51091811
* ChEBI: 2955
* PDB-CCD: ZIT[PDBj]
* LigandBox: D07486
* J-GLOBAL: J134.080H
